FGFR1: innate immunity interactions
Curated in InnateDB. Organism: Homo sapiens.

Cleavage reaction involving GZMB and FGFR1 (protein cleavage; GZMB as enzyme, FGFR1 as enzyme target). protease assay, lymphocyte, chronic myeloid leukemia cell, PMID 16798735